RGS14: pathway-derived functional interactions
Reactome functional interaction network. Organism: Homo sapiens.

RGS14 acts on [activation, catalysis, same complex, shared input] GNAI1, GNAI2, GNAI3.
RGS14 acts on [activation, same complex, shared input] GNAT3.
RGS14 acts on [catalysis] GNAO1.